EC 3.5.1.B4: acetylcitrulline deacetylase (BRENDA)
Reaction: N-acetyl-L-citrulline + H2O = L-citrulline + acetate
Class: Hydrolases > Acting on carbon-nitrogen bonds, other than peptide bonds > In linear amides
Synonyms: aCDase, ArgE protein, argE' gene product
BRENDA pathways: arginine metabolism
KEGG pathways: Biosynthesis of secondary metabolites
MetaCyc pathways: L-arginine biosynthesis III (via N-acetyl-L-citrulline); L-ornithine biosynthesis I

Shi, D.; Yu, X.; Roth, L.; Morizono, H.; Hathout, Y.; Allewell, N.M.; Tuchman, M. Expression, purification, crystallization and preliminary X-ray crystallographic studies of a novel acetylcitrulline deacetylase from Xanthomonas campestris (2005), Acta Crystallogr. Sect. F, 61, 676-679.
Organisms: Xanthomonas campestris
Protein: strain ATCC 33913D
Natural substrates and products: N2-acetyl-L-citrulline + H2O -> L-citrulline + acetate (involved in an alternative pathway for arginine synthesis)
Substrates and products: N2-acetyl-L-citrulline + H2O -> L-citrulline + acetate
Subunits: dimer (2 * 40000, crystal structure analysis, dimeric structure suggested also from comparison with similar proteins)
Molecular weight: 40000 Da (2 * 40000, crystal structure analysis, dimeric structure suggested also from comparison with similar proteins)
pH optimum: 8 (assay)
Crystal structure: His-tag free protein
Cloning: expressed as His-tag fusion protein in Escherichia coli BL21(DE3), expressed as selenomethionine substituted protein in Escherichia coli B834(DE3)
Purification: recombinant protein using His-tag
Application: drug development (possible target for drugs)
Names used: argE' gene product

Shi, D.; Yu, X.; Roth, L.; Tuchman, M.; Allewell, N.M. Structure of a novel N-acetyl-L-citrulline deacetylase from Xanthomonas campestris (2007), Biophys. Chem., 126, 86-93.
Organisms: Xanthomonas campestris
Protein: strain ATCC 33913D
Reaction and mechanism: N-acetyl-L-citrulline + H2O = L-citrulline + acetate (Glu130 functions as a general acidbase catalyst, activating a water molecule, while the Co2+ ion interacts with the acetyl group to polarize the amide bond)
Natural substrates and products: N2-acetyl-L-citrulline + H2O -> L-citrulline + acetate (involved in an alternative pathway for arginine synthesis)
Substrates and products: N2-acetyl-L-citrulline + H2O -> L-citrulline + acetate
Metals and ions: Co2+ (bound to active site, coordinated by His72, Asp103, Glu155, and one water molecule)
Subunits: dimer (crystal structure analysis)
Crystal structure: His-tag free protein, hanging drop vapor diffusion method
Cloning: expressed as His-tag fusion protein in Escherichia coli BL21(DE3)
Purification: recombinant protein using His-tag
Names used: aCDase; argE' gene product

Morizono, H.; Cabrera-Luque, J.; Shi, D.; Gallegos, R.; Yamaguchi, S.; Yu, X.; Allewell, N.M.; Malamy, M.H.; Tuchman, M. Acetylornithine transcarbamylase: a novel enzyme in arginine biosynthesis (2006), J. Bacteriol., 188, 2974-2982.
Organisms: Xanthomonas campestris
Natural substrates and products: N2-acetyl-L-citrulline + H2O -> L-citrulline + acetate (reaction in arginine biosynthesis in Xanthomonas campestris)
Substrates and products: N2-acetyl-L-citrulline + H2O -> L-citrulline + acetate (in vitro ArgE deacetylates both N2-acetylcitrulline and N2-acetylornithine with almost equal velocity and shows apparent first-order rate constants); N2-acetyl-L-ornithine + H2O -> L-ornithine + acetate (in vitro ArgE deacetylates both N2-acetylcitrulline and N2-acetylornithine with almost equal velocity and shows apparent first-order rate constants)
kcat: 0.00048 s-1 for N2-acetyl-L-citrulline (pH 7.0, 37°C); 0.00049 s-1 for N2-Acetyl-L-ornithine (pH 7.0, 37°C)
pH optimum: 7 (assay at)
Temperature optimum: 37 °C (assay at)
Cloning: expression in Escherichia coli
Names used: ArgE protein